(S)-(-)-Citronellal (cpd08238) in ModelSEED biochemistry

formula C10H18O, charge 0, mass 154.0; SMILES CC(C)=CCC[C@H](C)CC=O; InChIKey NEHNMFOYXAPHSD-JTQLQIEISA-N

Synonyms: (3S)-(-)-citronellal; (3S)-3,7-dimethyl-6-octenal; (3S)-3,7-dimethyloct-6-enal; (S)-3,7-dimethyloct-6-enal; (S)-3,7-Dimethyloct-6-enal; (S)-3,7-dimethyl-6-octenal

KEGG C11384; MetaCyc CPD-7986; ChEBI 368

Formed in:
- NADP + (-)-Citronellol <=> NADPH + H+ + (S)-(-)-Citronellal (rxn07874, EC 1.1.1.183, 1.1.1.71)
- NADP + beta-Citronellol <=> NADPH + H+ + (S)-(-)-Citronellal (rxn35927, EC 1.1.1.71)
- NAD + beta-Citronellol <=> NADH + H+ + (S)-(-)-Citronellal (rxn35928, EC 1.1.1.71)
- NADP + H+ + (+)-Thujan-3-ol <=> NADPH + (S)-(-)-Citronellal (rxn35992, EC 1.1.1.71)
- NAD + H+ + (+)-Thujan-3-ol <=> NADH + (S)-(-)-Citronellal (rxn35993, EC 1.1.1.71)
- NADP + H+ + (-)-thujan-3-ol <=> NADPH + (S)-(-)-Citronellal (rxn36004, EC 1.1.1.71)
- NAD + H+ + (-)-thujan-3-ol <=> NADH + (S)-(-)-Citronellal (rxn36005, EC 1.1.1.71)
- NADP + H+ + Fenchyl alcohol <=> NADPH + (S)-(-)-Citronellal (rxn36076, EC 1.1.1.71)
- NAD + H+ + Fenchyl alcohol <=> NADH + (S)-(-)-Citronellal (rxn36077, EC 1.1.1.71)
- NADP + H+ + Nerol <=> NADPH + (S)-(-)-Citronellal (rxn36161, EC 1.1.1.71)
- NAD + H+ + Nerol <=> NADH + (S)-(-)-Citronellal (rxn36162, EC 1.1.1.71)
- NAD + (-)-Citronellol <=> NADH + H+ + (S)-(-)-Citronellal (rxn36169, EC 1.1.1.71)
- NADP + 3 H+ + hotrienol <=> NADPH + (S)-(-)-Citronellal (rxn36174, EC 1.1.1.71)
- NAD + 3 H+ + hotrienol <=> NADH + (S)-(-)-Citronellal (rxn36175, EC 1.1.1.71)
- NADP + 3 H+ + (-)-ipsdienol <=> NADPH + (S)-(-)-Citronellal (rxn36184, EC 1.1.1.71)
- NAD + 3 H+ + (-)-ipsdienol <=> NADH + (S)-(-)-Citronellal (rxn36185, EC 1.1.1.71)
- NADP + 3 H+ + (+)-ipsdienol <=> NADPH + (S)-(-)-Citronellal (rxn36186, EC 1.1.1.71)
- NAD + 3 H+ + (+)-ipsdienol <=> NADH + (S)-(-)-Citronellal (rxn36187, EC 1.1.1.71)
- NADP + H+ + (-)-Linalool <=> NADPH + (S)-(-)-Citronellal (rxn36188, EC 1.1.1.71)
- NAD + H+ + (-)-Linalool <=> NADH + (S)-(-)-Citronellal (rxn36189, EC 1.1.1.71)
- NADP + H+ + (+)-Linalool <=> NADPH + (S)-(-)-Citronellal (rxn36190, EC 1.1.1.71)
- NAD + H+ + (+)-Linalool <=> NADH + (S)-(-)-Citronellal (rxn36191, EC 1.1.1.71)
- NADP + H+ + Geraniol <=> NADPH + (S)-(-)-Citronellal (rxn36194, EC 1.1.1.71)
- NAD + H+ + Geraniol <=> NADH + (S)-(-)-Citronellal (rxn36195, EC 1.1.1.71)
Consumed in:
- H2O + NAD + (S)-(-)-Citronellal => NADH + 2 H+ + Citronellate (rxn07885, EC 1.2.1.-)
- NADPH + H+ + (S)-(-)-Citronellal => NADP + L-Menthol (rxn35703, EC 1.1.1.71)
- NADH + H+ + (S)-(-)-Citronellal => NAD + L-Menthol (rxn35704, EC 1.1.1.71)
- NADPH + (S)-(-)-Citronellal => NADP + H+ + (1S,2S,4S)-Dihydrocarveol (rxn35756, EC 1.1.1.71)
- NADH + (S)-(-)-Citronellal => NAD + H+ + (1S,2S,4S)-Dihydrocarveol (rxn35757, EC 1.1.1.71)
- NADPH + (S)-(-)-Citronellal => NADP + H+ + (1R,2R,4R)-Dihydrocarveol (rxn35766, EC 1.1.1.71)
- NADH + (S)-(-)-Citronellal => NAD + H+ + (1R,2R,4R)-Dihydrocarveol (rxn35767, EC 1.1.1.71)
- NADPH + (S)-(-)-Citronellal => NADP + H+ + (1S,2S,4R)-Iso-dihydrocarveol (rxn35776, EC 1.1.1.71)
- NADH + (S)-(-)-Citronellal => NAD + H+ + (1S,2S,4R)-Iso-dihydrocarveol (rxn35777, EC 1.1.1.71)
- NADPH + (S)-(-)-Citronellal => NADP + H+ + (1R,2S,4R)-Neo-dihydrocarveol (rxn35786, EC 1.1.1.71)
- NADH + (S)-(-)-Citronellal => NAD + H+ + (1R,2S,4R)-Neo-dihydrocarveol (rxn35787, EC 1.1.1.71)
- NADPH + (S)-(-)-Citronellal => NADP + H+ + (1S,2R,4R)-Neoiso-dihydrocarveol (rxn35796, EC 1.1.1.71)
- NADH + (S)-(-)-Citronellal => NAD + H+ + (1S,2R,4R)-Neoiso-dihydrocarveol (rxn35797, EC 1.1.1.71)
- NADPH + (S)-(-)-Citronellal => NADP + H+ + (1R,2R,4S)-Iso-dihydrocarveol (rxn35806, EC 1.1.1.71)
- NADH + (S)-(-)-Citronellal => NAD + H+ + (1R,2R,4S)-Iso-dihydrocarveol (rxn35807, EC 1.1.1.71)
- NADPH + (S)-(-)-Citronellal => NADP + H+ + (1R,2S,4S)- Neoiso-dihydrocarveol (rxn35816, EC 1.1.1.71)
- NADH + (S)-(-)-Citronellal => NAD + H+ + (1R,2S,4S)- Neoiso-dihydrocarveol (rxn35817, EC 1.1.1.71)
- NADPH + (S)-(-)-Citronellal => NADP + H+ + (1S,2R,4S)-Neo-dihydrocarveol (rxn35826, EC 1.1.1.71)
- NADH + (S)-(-)-Citronellal => NAD + H+ + (1S,2R,4S)-Neo-dihydrocarveol (rxn35827, EC 1.1.1.71)
- NADPH + (S)-(-)-Citronellal => NADP + 3 H+ + (4R,6R)-cis-Carveol (rxn35836, EC 1.1.1.71)
- NADH + (S)-(-)-Citronellal => NAD + 3 H+ + (4R,6R)-cis-Carveol (rxn35837, EC 1.1.1.71)
- NADPH + (S)-(-)-Citronellal => NADP + 3 H+ + (-)-trans-Carveol (rxn35846, EC 1.1.1.71)
- NADH + (S)-(-)-Citronellal => NAD + 3 H+ + (-)-trans-Carveol (rxn35847, EC 1.1.1.71)
- NADPH + (S)-(-)-Citronellal => NADP + 3 H+ + (4S,6S)-cis-Carveol (rxn35856, EC 1.1.1.71)
- NADH + (S)-(-)-Citronellal => NAD + 3 H+ + (4S,6S)-cis-Carveol (rxn35857, EC 1.1.1.71)
- NADPH + (S)-(-)-Citronellal => NADP + H+ + (R)-(+)-alpha-Terpineol (rxn35998, EC 1.1.1.71)
- NADH + (S)-(-)-Citronellal => NAD + H+ + (R)-(+)-alpha-Terpineol (rxn35999, EC 1.1.1.71)
- NADPH + (S)-(-)-Citronellal => NADP + H+ + d-Borneol (rxn36012, EC 1.1.1.71)
- NADH + (S)-(-)-Citronellal => NAD + H+ + d-Borneol (rxn36013, EC 1.1.1.71)
- NADPH + H+ + (S)-(-)-Citronellal => NADP + (+)-Neomenthol (rxn36018, EC 1.1.1.71)
- NADH + H+ + (S)-(-)-Citronellal => NAD + (+)-Neomenthol (rxn36019, EC 1.1.1.71)
- NADPH + (S)-(-)-Citronellal => NADP + H+ + (-)-Borneol (rxn36024, EC 1.1.1.71)
- NADH + (S)-(-)-Citronellal => NAD + H+ + (-)-Borneol (rxn36025, EC 1.1.1.71)
- NADPH + (S)-(-)-Citronellal => NADP + 3 H+ + (+)-trans-Carveol (rxn36030, EC 1.1.1.71)
- NADH + (S)-(-)-Citronellal => NAD + 3 H+ + (+)-trans-Carveol (rxn36031, EC 1.1.1.71)
- NADPH + (S)-(-)-Citronellal => NADP + 3 H+ + Perillyl alcohol (rxn36036, EC 1.1.1.71)
- NADH + (S)-(-)-Citronellal => NAD + 3 H+ + Perillyl alcohol (rxn36037, EC 1.1.1.71)
- NADPH + (S)-(-)-Citronellal => NADP + 3 H+ + (-)-trans-Isopiperitenol (rxn36042, EC 1.1.1.71)
- NADH + (S)-(-)-Citronellal => NAD + 3 H+ + (-)-trans-Isopiperitenol (rxn36043, EC 1.1.1.71)
- NADPH + (S)-(-)-Citronellal => NADP + H+ + (L)-alpha-Terpineol (rxn36055, EC 1.1.1.71)
- NADH + (S)-(-)-Citronellal => NAD + H+ + (L)-alpha-Terpineol (rxn36056, EC 1.1.1.71)
- NADPH + H+ + (S)-(-)-Citronellal => NADP + (+)-isomenthol (rxn36061, EC 1.1.1.71)
- NADH + H+ + (S)-(-)-Citronellal => NAD + (+)-isomenthol (rxn36062, EC 1.1.1.71)
- NADPH + H+ + (S)-(-)-Citronellal => NADP + (+)-neoisomenthol (rxn36067, EC 1.1.1.71)
- NADH + H+ + (S)-(-)-Citronellal => NAD + (+)-neoisomenthol (rxn36068, EC 1.1.1.71)
- NADPH + (S)-(-)-Citronellal => NADP + 3 H+ + (+)-cis-verbenol (rxn36180, EC 1.1.1.71)
- NADH + (S)-(-)-Citronellal => NAD + 3 H+ + (+)-cis-verbenol (rxn36181, EC 1.1.1.71)
- NADPH + (S)-(-)-Citronellal => NADP + 3 H+ + (+)-trans-verbenol (rxn36182, EC 1.1.1.71)
- NADH + (S)-(-)-Citronellal => NAD + 3 H+ + (+)-trans-verbenol (rxn36183, EC 1.1.1.71)
- NADPH + (S)-(-)-Citronellal => NADP + 3 H+ + Neral (rxn36192, EC 1.1.1.71)
- NADH + (S)-(-)-Citronellal => NAD + 3 H+ + Neral (rxn36193, EC 1.1.1.71)
- H2O + NADP + (S)-(-)-Citronellal => NADPH + 6 H+ + Perillic acid (rxn36432, EC 1.2.1.5)
- H2O + NAD + (S)-(-)-Citronellal => NADH + 6 H+ + Perillic acid (rxn36433, EC 1.2.1.5)
- H2O + NADP + (S)-(-)-Citronellal => NADPH + Decanoate (rxn36503, EC 1.2.1.5)
- H2O + NAD + (S)-(-)-Citronellal => NADH + Decanoate (rxn36504, EC 1.2.1.5)
- H2O + NADP + (S)-(-)-Citronellal => NADPH + 2 H+ + (S)-(-)-3,7-dimethyl-6-octenoic acid (rxn54922)